Pentose phosphate pathway in Prochlorococcus marinus subsp. pastoris (strain CCMP1986 / NIES-2087 / MED4)

Class: Carbohydrate degradation

Sub-pathway: D-ribose 5-phosphate from D-ribulose 5-phosphate (non-oxidative stage)
Step 1 of 1: Ribose-5-phosphate isomerase A, gene rpiA (PMM1489), UniProt Q7V003, EC 5.3.1.6
  aldehydo-D-ribose 5-phosphate = D-ribulose 5-phosphate [RHEA:14657]
  Function: Catalyzes the reversible conversion of ribose-5-phosphate to ribulose 5-phosphate.
  Evidence for the pathway: by sequence model

Sub-pathway: D-glyceraldehyde 3-phosphate and beta-D-fructose 6-phosphate from D-ribose 5-phosphate and D-xylulose 5-phosphate (non-oxidative stage)
Step 2 of 3: Transaldolase, gene tal (PMM0519), UniProt Q7V2G1, EC 2.2.1.2
  D-sedoheptulose 7-phosphate + D-glyceraldehyde 3-phosphate = D-erythrose 4-phosphate + beta-D-fructose 6-phosphate [RHEA:17053]
  Location: Cytoplasm
  Function: Transaldolase involved in the non-oxidative phase in the pentose phosphate pathway. Catalyzes the reversible conversion of sedoheptulose-7-phosphate and D-glyceraldehyde 3-phosphate into erythrose-4-phosphate and beta-D-fructose 6-phosphate. Transaldolase is important for the balance of metabolites in the pentose-phosphate pathway.
  Evidence for the pathway: by sequence model
